TOP1: innate immunity interactions
Curated in InnateDB. Organism: Homo sapiens.

- CDK2 physically associates with TOP1 (physical association). coimmunoprecipitation, embryonic stem cell line, PMID 21319273
- EEB physically associates with TOP1 (physical association). anti bait coimmunoprecipitation, epithelial cell, prostate gland, PMID 24457600